Triptolide: pharmacological spectrum, biosynthesis, chemical synthesis and derivatives
Triptolide: pharmacological spectrum, biosynthesis, chemical synthesis and derivatives. Jie Gao, et al. Theranostics. 2021;11(15):7199-7221. PMC8210588, F5

Analysis of the biosynthetic pathway of triptolide. The green dashed box shows the common upstream pathways of terpenoids in T. wilfordii. The solid arrow and red gene indicate the route of identified function, while the dotted arrow and blue gene indicate the possible route.

Candidate Homo sapiens genes, from OCR of the figure and alias matching: MVK, MVD, KLHL27, CPP
